Curated chemical-gene interactions, Comparative Toxicogenomics Database
Organism: Rattus norvegicus

The compound binds to protein:
- Adra1a (PMID 7536677)
- Adra1d (PMID 9294627)

Interactions in context:
- the compound inhibits the reaction [Cyclophosphamide results in increased expression of FOS protein] (PMID 17240043)
- the compound inhibits the reaction [Phenylephrine results in decreased secretion of GNRH1 protein] (PMID 1975657)
- the compound inhibits the reaction [Phenylephrine results in increased secretion of GNRH1 protein] (PMID 1975657)
- the compound inhibits the reaction [Phenylephrine results in increased secretion of TAC1 protein] (PMID 17240043)

Compound: alfuzosin (MeSH C047638)
